MNXR153416: 1-deoxy-D-xylulose 5-phosphate synthase

Reaction: glyceraldehyde 3-phosphate + pyruvate = CO2 + H(+) + 1-deoxy-D-xylulose 5-phosphate
Mass and charge balanced.
Compounds:
- glyceraldehyde 3-phosphate (MNXM1372044; chebi:17138), C3H7O6P, charge 0, SMILES O=CC(O)COP(=O)(O)O
- pyruvate (MNXM23; chebi:15361), C3H3O3, charge -1, SMILES CC(=O)C(=O)[O-]
- CO2 (MNXM13; chebi:16526), CO2, charge 0, SMILES O=C=O
- H(+) (MNXM1; mnx:PROTON), H, charge 1, SMILES [H+]
- 1-deoxy-D-xylulose 5-phosphate (MNXM622; chebi:57792), C5H9O7P, charge -2, SMILES CC(=O)[C@@H](O)[C@H](O)COP(=O)([O-])[O-]
EC numbers: 2.2.1.7 (1-deoxy-D-xylulose-5-phosphate synthase)

The same reaction in each source database:
- BiGG DXPS (1-deoxy-D-xylulose 5-phosphate synthase): CO2 CO2 + 1-deoxy-D-xylulose 5-phosphate = Glyceraldehyde 3-phosphate + H+ + Pyruvate
- BiGG DXS (1-deoxy-D-xylulose-5-phosphate synthase): CO2 CO2 + 1-deoxy-D-xylulose 5-phosphate = Glyceraldehyde 3-phosphate + H+ + Pyruvate
